TAR1 (SGD:S000028422)
Organism: Saccharomyces cerevisiae S288C
Type: Gene Ontology causal activity model

Annotated activities:
- TAR1 acts in regulation of cellular respiration [genetic interaction: PMID 18622616]
- TAR1 has no recorded molecular function [no data found: GO_REF:0000015]
Other statements:
- TAR1 (located in mitochondrion) [mutant phenotype: PMID 12414727]